5,6-epoxy-8,11,14-eicosatrienoic acid
Mus musculus, Comparative Toxicogenomics Database, MeSH C040776

Interactions in context:
- EPHX2 gene mutant form results in increased abundance of 5,6-epoxy-8,11,14-eicosatrienoic acid (PMID 19896470)

Effects on cell and tissue processes:
- [sodium arsenite affects arachidonic acid metabolic process] which results in increased abundance of 5,6-epoxy-8,11,14-eicosatrienoic acid, in Brain (PMID 25065748)
